Regulated entity: CTSL
Type: protein
Organism: Homo sapiens
Identifier: P07711
Protein name: Procathepsin L

Curated causal relations that act on it:
NSFL1C (NSFL1 cofactor p47) down-regulates the activity of CTSL by binding.
  Evidence (PMID 15498563; in vitro): The SEP domain of p47 acts as a reversible competitive inhibitor of cathepsin L.

aloxistatin (chemical) down-regulates the activity of CTSL by chemical inhibition.
  Evidence (PMID 32142651; Homo sapiens, HEK-293 cell): Full inhibition was attained when camostat mesylate and E-64d, an inhibitor of CatB/L, were added (Figure 4A; Figure S3B), indicating that SARS-2-S can use both CatB/L as well as TMPRSS2 for priming in these cell lines.